GINsim logical model, repository saran-pankaew/CRC_model: Model_calibrated_final


Species
- Fluorouracil: levels 0-1; fixed. Chemotherapeutic agent
- Oxaliplatin: levels 0-1; fixed. Chemotherapeutic agent
- Overall_phenotype: levels 0-3. Overall phenotype:  3 = G1_S_transition & !(Apoptosis | Growth_arrest) 2 = Growth_arrest & !(Apoptosis | G1_S_transition) 1 = Apoptosis & !(Growth_arrest | G1_S_transition)
- Apoptosis: levels 0-1. Phenotype: apoptosis
- G1_S_transition: levels 0-1. Phenotype: G/S transition (cell cycle progression)
- Growth_arrest: levels 0-1. Phenotype: Growth arrest
- BER: levels 0-1. Base excision repair
- HR: levels 0-1. Homologous recombination
- MMR: levels 0-1. Mismatch repair
- NER: levels 0-1. Nucleotide excision repair
- Non_rep_dam: levels 0-1. Non-repairable DNA damage takes place when DNA damage is induced and no repair pathways are functional
- DSB: levels 0-1. Double strand breaks. Induced by 5-FU (due to collapsed replication forks), single strand breaks in the absence of functional BER (will cause collapsed forks) and during repair of inter- and intrastrand crosslinks via the NER pathway.
- ICL: levels 0-1. Inter and intrastrand crosslinks
- ROS: levels 0-1. Reactive oxygen species (inherently cause DNA damage)
- SSB: levels 0-1. Single strand breaks. Induced when 5-FU is incorporated into DNA --> generates a lesion that is repaired by BER
- AKT: levels 0-1. Encoded by the AKT1, AKT2 and AKT3 genes
- AP1: levels 0-1. Heterodimer composed of proteins belonging to the c-Fos, c-Jun, ATF and JDP families.
- APAF1: levels 0-1. Encoded by the APAF1 gene
- ATM: levels 0-1. Encoded by the ATM gene
- ATR: levels 0-1. Encoded by the ATR gene
- BAD: levels 0-1. Encoded by the BAD gene
- BAX: levels 0-1. Encoded by the BAX gene
- BCL2: levels 0-1. Encoded by the BCL2 gene
- BRCA: levels 0-1. Encoded by the BRCA1 and BRCA2 genes
- CASP3: levels 0-1. Encoded by the CASP3 gene
- CASP8: levels 0-1. Encoded by the CASP8 gene
- CASP9: levels 0-1. Encoded by the CASP9 gene
- CDC25A: levels 0-1. Encoded by the CDC25A gene
- CDK2_CycE: levels 0-1. Encoded by the CCNE1, CCNE2 and CDK2 genes
- CDK4_6_CycD: levels 0-1. Encoded by the CCND1, CCND2, CCND3, CDK4 and CDK6 genes
- CHEK1: levels 0-1. Encoded by the CHEK1 gene
- CHEK2: levels 0-1. Encoded by the CHEK2 gene
- CFLAR: levels 0-1. Encoded by the CFLAR
- CYCS: levels 0-1. Encoded by the CYCS gene
- E2F: levels 0-1. Encoded by the E2F1, E2F2 and E2F3 genes
- ERCC1_XPF: levels 0-1. Complex encoded by the ERCC1 and ERCC4 genes
- ERK: levels 0-1. Encoded by the MAPK1 and MAPK3 genes
- FADD: levels 0-1. Encoded by the FADD gene
- FOS: levels 0-1. Encoded by the c-FOS gene
- FOXO: levels 0-1. Encoded by the FOXO1, FOXO3, FOXO4 and FOXO6 genes
- GAB1: levels 0-1. Encoded by the GAB1 gene
- GRB2: levels 0-1. Encoded by the GRB2 gene
- GSK3: levels 0-1. Encoded by the GSK3B gene
- IKK: levels 0-1. Complex encoded by the IKBKB, CHUK and IKBKG genes
- IRS1: levels 0-1. Encoded by the IRS-1 gene
- JNK: levels 0-1. Encoded by the MAPK8, MAPK9 and MAPK10 genes
- JUN: levels 0-1. Encoded by the JUN gene
- LEF1: levels 0-1. Encoded by the LEF1 gene
- MAPK14: levels 0-1. Encoded by the MAPK14 gene
- MDM2: levels 0-1. Encoded by the MDM2 gene
- MEK: levels 0-1. Encoded by the MAP2K1 and MAP2K2 genes
- MKK3_6: levels 0-1. Encoded by the MAP2K3 and MAP2K6 genes
- MKK4_7: levels 0-1. Encoded by the MAP2K4 and MAP2K7 genes
- MLH1: levels 0-1. Encoded by the MLH1 gene
- MSK: levels 0-1. Encoded by the RPS6KA4 and RPS6KA5 genes
- mTORC1: levels 0-1. Complex composed of mTOR, Raptor, MLST8, PRAS40, DEPTOR and Tel2/Tti1
- mTORC2: levels 0-1. Complex composed of mTOR, DEPTOR, MLST8, Tel2/Tti1, RICTOR, mSIN1 and Protor1/2
- MYC: levels 0-1. Encoded by the MYC gene
- NFkB: levels 0-1. Encoded by the NFKB1 and RELA genes
- NLK: levels 0-1. Encoded by the NLK gene
- p16: levels 0-1. Encoded by the CDKN2A gene   "The p16 mediated senescence acts through the retinoblastoma (Rb) pathway inhibiting the action of the cyclin dependant kinases leading to G1 cell cycle arrest. Rb is maintained in a hypophosphorylated state resulting in the inhibition of transcription factor E2F1."
- p21: levels 0-1. Encoded by the CDKN1A gene
- p27: levels 0-1. Encoded by the CDKN1B gene
- p53: levels 0-1. Encoded by the TP53 gene
- PARP: levels 0-1. Encoded by the PARP1, PARP2, PARP3 and PARP4 genes
- PDK1: levels 0-1. Encoded by the PDPK1 gene
- PI3K: levels 0-1. Encoded by the PIK3CA, PIK3CB, PIK3CG and PIK3CD genes (p110, catalytic subunit)
- PRAS40: levels 0-1. Encoded by the AKT1S1 gene
- PTEN: levels 0-1. Encoded by the PTEN gene
- RAF: levels 0-1. Encoded by the BRAF, RAF1 and ARAF genes
- RAS: levels 0-1. Encoded by the HRAS, KRAS and NRAS genes
- RB1: levels 0-1. Encoded by the RB1 gene
- RHEB: levels 0-1. Encoded by the RHEB gene
- RIP1: levels 0-1. Encoded by the RIPK1 gene
- RSK: levels 0-1. Encoded by the RPS6KA1, RPS6KA2 and RPS6KA3 genes
- SHC: levels 0-1. Encoded by the SHC1 gene
- S6K: levels 0-1. Encoded by the RPS6KB1 and RPS6KB2 genes
- SMAD3: levels 0-1. Encoded by the SMAD3 gene
- SOS: levels 0-1. Encoded by the SOS1 gene
- TAK1: levels 0-1. Encoded by the MAP3K7 gene
- TNF: levels 0-1. Encoded by the TNF gene
- TNFR: levels 0-1. Encoded by the TNFRSF1A gene
- TRADD: levels 0-1. Encoded by the TRADD gene
- TRAF2: levels 0-1. Encoded by the TRAF2 gene
- TSC1_2: levels 0-1. Encoded by the TSC1 and TSC2 genes

Logical rules
- Overall_phenotype: level 3 if G1_S_transition and not (Apoptosis or Growth_arrest); level 2 if Growth_arrest and not (Apoptosis or G1_S_transition); level 1 if Apoptosis and not G1_S_transition; level 0 if not (Apoptosis or Growth_arrest or G1_S_transition); otherwise 0
   inputs: G1_S_transition (activates), Apoptosis (activates), Growth_arrest (activates)
- Apoptosis: level 1 if CASP3; otherwise 0
   inputs: CASP3 (activates)
- G1_S_transition: level 1 if CDK2_CycE; otherwise 0
   inputs: CDK2_CycE (activates)
- Growth_arrest: level 1 if not CDK2_CycE; otherwise 0
   inputs: CDK2_CycE (inhibits)
- BER: level 1 if PARP; otherwise 0
   inputs: PARP (activates)
- HR: level 1 if BRCA; otherwise 0
   inputs: BRCA (activates)
- MMR: level 1 if MLH1; otherwise 0
   inputs: MLH1 (activates)
- NER: level 1 if ERCC1_XPF; otherwise 0
   inputs: ERCC1_XPF (activates)
- Non_rep_dam: level 1 if (ICL and not NER) or (DSB and not HR) or (ROS and not (MMR or BER or HR)); otherwise 0
   inputs: ICL (activates), DSB (activates), MMR (inhibits), NER (inhibits), ROS (activates), HR (inhibits), BER (inhibits)
- DSB: level 1 if Fluorouracil or (SSB and not BER); otherwise 0
   inputs: Fluorouracil (activates), SSB (activates), BER (inhibits)
- ICL: level 1 if Oxaliplatin; otherwise 0
   inputs: Oxaliplatin (activates)
- ROS: level 1 if TNFR; otherwise 0
   inputs: TNFR (activates)
- SSB: level 1 if Fluorouracil; otherwise 0
   inputs: Fluorouracil (activates)
- AKT: level 1 if PI3K or PDK1 or mTORC2; otherwise 0
   inputs: PDK1 (activates), PI3K (activates), mTORC2 (activates)
- AP1: level 1 if FOS or JUN; otherwise 0
   inputs: JUN (activates), FOS (activates)
- APAF1: level 1 if CYCS; otherwise 0
   inputs: CYCS (activates)
- ATM: level 1 if DSB; otherwise 0
   inputs: DSB (activates)
- ATR: level 1 if SSB or ICL; otherwise 0
   inputs: ICL (activates), SSB (activates)
- BAD: level 1 if not (RSK or AKT); otherwise 0
   inputs: RSK (inhibits), AKT (inhibits)
- BAX: level 1 if p53 and not BCL2; otherwise 0
   inputs: BCL2 (inhibits), p53 (activates)
- BCL2: level 1 if (ERK or NFkB) and not BAD; otherwise 0
   inputs: BAD (inhibits), NFkB (activates), ERK (activates)
- BRCA: level 1 if ((ATM or CHEK2) and MEK and MYC and PI3K) or (ROS and MEK and MYC and PI3K); otherwise 0
   inputs: ATM (activates), MEK (activates), PI3K (activates), CHEK2 (activates), ROS (activates), MYC (activates)
- CASP3: level 1 if CASP9 or CASP8; otherwise 0
   inputs: CASP9 (activates), CASP8 (activates)
- CASP8: level 1 if FADD and not CFLAR; level 1 if active inputs are exactly {}; otherwise 0
   inputs: FADD (activates), CFLAR (inhibits)
- CASP9: level 1 if APAF1; otherwise 0
   inputs: APAF1 (activates)
- CDC25A: level 1 if (MYC or E2F) and not (CHEK1 or CHEK2); otherwise 0
   inputs: E2F (activates), CHEK1 (inhibits), CHEK2 (inhibits), MYC (activates)
- CDK2_CycE: level 1 if (E2F or CDC25A) and not (p27 or p21 or p16); otherwise 0
   inputs: p21 (inhibits), E2F (activates), p16 (inhibits), p27 (inhibits), CDC25A (activates)
- CDK4_6_CycD: level 1 if mTORC1 and (AP1 or CDC25A) and not (p21 or p16); otherwise 0
   inputs: p21 (inhibits), p16 (inhibits), mTORC1 (activates), AP1 (activates), CDC25A (activates)
- CHEK1: level 1 if ATR; otherwise 0
   inputs: ATR (activates)
- CHEK2: level 1 if ATM; otherwise 0
   inputs: ATM (activates)
- CFLAR: level 1 if NFkB; level 1 if active inputs are exactly {}; otherwise 0
   inputs: NFkB (activates)
- CYCS: level 1 if BAX; otherwise 0
   inputs: BAX (activates)
- E2F: level 1 if CDK4_6_CycD and not RB1; otherwise 0
   inputs: CDK4_6_CycD (activates), RB1 (inhibits)
- ERCC1_XPF: level 1 if ICL; otherwise 0
   inputs: ICL (activates)
- ERK: level 1 if MEK; otherwise 0
   inputs: MEK (activates)
- FADD: level 1 if TRADD; level 1 if active inputs are exactly {}; otherwise 0
   inputs: TRADD (activates)
- FOS: level 1 if ERK; otherwise 0
   inputs: ERK (activates)
- FOXO: level 1 if not (AKT or NLK or IKK); otherwise 0
   inputs: NLK (inhibits), AKT (inhibits), IKK (inhibits)
- GAB1: level 1 if GRB2; otherwise 0
   inputs: GRB2 (activates)
- GRB2: level 1 if SHC or IRS1; otherwise 0
   inputs: SHC (activates), IRS1 (activates)
- GSK3: level 1 if not AKT; otherwise 0
   inputs: AKT (inhibits)
- IKK: level 1 if TAK1 or AKT; otherwise 0
   inputs: TAK1 (activates), AKT (activates)
- IRS1: level 1 if not (S6K or JNK or IKK); otherwise 0
   inputs: JNK (inhibits), IKK (inhibits), S6K (inhibits)
- JNK: level 1 if MKK4_7; otherwise 0
   inputs: MKK4_7 (activates)
- JUN: level 1 if JNK; otherwise 0
   inputs: JNK (activates)
- LEF1: level 1 if not NLK; otherwise 0
   inputs: NLK (inhibits)
- MAPK14: level 1 if MKK3_6; otherwise 0
   inputs: MKK3_6 (activates)
- MDM2: level 1 if AKT and not (ATM or ATR); otherwise 0
   inputs: ATM (inhibits), AKT (activates), ATR (inhibits)
- MEK: level 1 if RAF; otherwise 0
   inputs: RAF (activates)
- MKK3_6: level 1 if TAK1; otherwise 0
   inputs: TAK1 (activates)
- MKK4_7: level 1 if TAK1; otherwise 0
   inputs: TAK1 (activates)
- MLH1: level 1 if MYC; otherwise 0
   inputs: MYC (activates)
- MSK: level 1 if ERK or MAPK14; otherwise 0
   inputs: MAPK14 (activates), ERK (activates)
- mTORC1: level 1 if AKT or RHEB or not PRAS40; otherwise 0
   inputs: RHEB (activates), AKT (activates), PRAS40 (inhibits)
- mTORC2: level 1 if PI3K and not S6K; otherwise 0
   inputs: PI3K (activates), S6K (inhibits)
- MYC: level 1 if (ERK or LEF1) and not SMAD3; otherwise 0
   inputs: LEF1 (activates), ERK (activates), SMAD3 (inhibits)
- NFkB: level 1 if IKK or MSK; otherwise 0
   inputs: IKK (activates), MSK (activates)
- NLK: level 1 if TAK1; otherwise 0
   inputs: TAK1 (activates)
- p16: level 1 if Non_rep_dam; otherwise 0
   inputs: Non_rep_dam (activates)
- p21: level 1 if (FOXO or p53) and not (AKT or MYC); otherwise 0
   inputs: AKT (inhibits), p53 (activates), FOXO (activates), MYC (inhibits)
- p27: level 1 if FOXO and not (AKT or MYC); otherwise 0
   inputs: AKT (inhibits), FOXO (activates), MYC (inhibits)
- p53: level 1 if (ATM or ATR or CHEK2 or CHEK1 or Non_rep_dam) and not MDM2; otherwise 0
   inputs: CHEK1 (activates), ATM (activates), CHEK2 (activates), MDM2 (inhibits), ATR (activates), Non_rep_dam (activates)
- PARP: level 1 if (SSB or DSB or ROS) and not CASP3; otherwise 0
   inputs: CASP3 (inhibits), DSB (activates), ROS (activates), SSB (activates)
- PDK1: level 1 if PI3K; otherwise 0
   inputs: PI3K (activates)
- PI3K: level 1 if (RAS or IRS1 or GAB1) and not PTEN; otherwise 0
   inputs: RAS (activates), GAB1 (activates), PTEN (inhibits), IRS1 (activates)
- PRAS40: level 1 if not AKT; otherwise 0
   inputs: AKT (inhibits)
- PTEN: level 1 if not (GSK3 or NFkB or IKK); otherwise 0
   inputs: GSK3 (inhibits), IKK (inhibits), NFkB (inhibits)
- RAF: level 1 if RAS; otherwise 0
   inputs: RAS (activates)
- RAS: level 1 if SOS; otherwise 0
   inputs: SOS (activates)
- RB1: level 1 if not (CDK4_6_CycD or CDK2_CycE); otherwise 0
   inputs: CDK2_CycE (inhibits), CDK4_6_CycD (inhibits)
- RHEB: level 1 if not TSC1_2; otherwise 0
   inputs: TSC1_2 (inhibits)
- RIP1: level 1 if TRAF2; level 1 if active inputs are exactly {}; otherwise 0
   inputs: TRAF2 (activates)
- RSK: level 1 if ERK; otherwise 0
   inputs: ERK (activates)
- SHC: level 1 if not PTEN; otherwise 0
   inputs: PTEN (inhibits)
- S6K: level 1 if PDK1 or mTORC1; otherwise 0
   inputs: PDK1 (activates), mTORC1 (activates)
- SMAD3: level 1 if not JUN; otherwise 0
   inputs: JUN (inhibits)
- SOS: level 1 if GRB2; otherwise 0
   inputs: GRB2 (activates)
- TAK1: level 1 if RIP1; otherwise 0
   inputs: RIP1 (activates)
- TNF: level 1 if NFkB; level 1 if active inputs are exactly {}; otherwise 0
   inputs: NFkB (activates)
- TNFR: level 1 if TNF; level 1 if active inputs are exactly {}; otherwise 0
   inputs: TNF (activates)
- TRADD: level 1 if TNFR; level 1 if active inputs are exactly {}; otherwise 0
   inputs: TNFR (activates)
- TRAF2: level 1 if TRADD; level 1 if active inputs are exactly {}; otherwise 0
   inputs: TRADD (activates)
- TSC1_2: level 1 if GSK3 and not (AKT or ERK or RSK); otherwise 0
   inputs: GSK3 (activates), RSK (inhibits), AKT (inhibits), ERK (inhibits)